Gmnc (MGI:MGI:2685452)
GO-CAM causal activity model. Organism: Mus musculus.

Annotated activities:
- Gmnc acts causally upstream of or within cilium assembly (occurs in tracheal epithelial cell) [mutant phenotype: PMID 26882546]
- Gmnc has protein binding [physical interaction: PMID 31028178]
- Gmnc has transcription coactivator activity; part of positive regulation of transcription by RNA polymerase II [direct assay: PMID 31028178]